TUBB: pathway-derived functional interactions
Reactome functional interaction network. Organism: Homo sapiens.

TUBB acts on [catalysis] RAB8A.
TUBB is acted on by [activation] SEPTIN2.
TUBB is acted on by [catalysis, same complex, shared input] PLK1.
TUBB is acted on by [catalysis, same complex] HTT.
TUBB is functionally linked, without direction, to [same complex, shared input] AHI1, AJUBA, B9D1, B9D2, BORA, C2CD3, CC2D2A, CEP164, CEP83, CEP89, FBF1, HMMR, MARK4, MKS1, MZT1, MZT2A, MZT2B, NEDD1, NME7, NPHP1, NPHP4, NUMA1, RAB11A, RAB3IP, RPGRIP1L, SCLT1, TCTN1, TCTN2, TCTN3, TMEM216, TMEM67, TPX2, TTBK2, TUBG1, TUBG2, TUBGCP2, TUBGCP3, TUBGCP4, TUBGCP5, TUBGCP6.
TUBB is functionally linked, without direction, to [same complex] ACTR1A, AKAP9, ALMS1, AURKA, CCP110, CDK1, CDK5RAP2, CEP131, CEP135, CEP152, CEP162, CEP192, CEP250, CEP290, CEP41, CEP43, CEP57, CEP63, CEP70, CEP72, CEP76, CEP78, CEP97, CETN2, CKAP5, CLASP1, CNTRL, CPAP, CSNK1D, CSNK1E, DCTN1, DCTN2, DCTN3, DNAH3, DNAH5, DNAH7, DNAH8, DNAI2, DNAL4, DYNC1H1, DYNC1I1, DYNC1I2, DYNC1LI1, DYNC1LI2, DYNLL1, DYNLL2, HAP1, HAUS1, HAUS2, HAUS3, HAUS4, HAUS5, HAUS6, HAUS7, HAUS8, HSP90AA1, IQCB1, KIF24, MAPRE1, NDE1, NEK2, NINL, ODF2, OFD1, PAFAH1B1, PCM1, PCNT, PLK4, PPP2R1A, PRKACA, PRKAR2B, SDCCAG8, SFI1, SSNA1, TUBA1A, TUBA4A, TUBB4A, TUBB4B, YWHAE, YWHAG.